MNXR164586: reaction in the MetaNetX namespace

Reaction: dimethyl sulfide + a demethylated methyl acceptor = methanethiol + an alkane
Not balanced or not checked.
EC numbers: 2.1.1.M50

The same reaction in each source database:
- MetaCyc RXN-20087: dimethyl sulfide + a demethylated methyl acceptor => methanethiol + a methylated methyl acceptor
